Schematic diagram illustrating central role for ROS and Src in hypoxia-induced pY654-Beta-catenin/HIF1A formation and tumor EMT
Identification of pY654-β-catenin as a critical co-factor in hypoxia-inducible factor-1α signaling and tumor responses to hypoxia. Ying Xi, et al. Oncogene. ;32(42):10.1038/onc.2012.530. PMC3871884, F8

Schematic diagram illustrating central role for ROS and Src in hypoxia-induced pY654-β-catenin/HIF1α formation and tumor EMT. Hypoxia exposure generates reactive oxygen species (ROS) and stabilizes HIF1α (). Increased ROS activity results in the activation of Src family kinase(s) (p-Src) () that then promotes activation of tyrosine kinases such as EGFR and c-Met, further promoting p-Src. Active Src phosphorylates β-catenin at Y654, favoring β-catenin association with HIF1α over β-catenin degradation, binding to E-cadherin, or association with TCFs in the Wnt pathway. pY654-β-catenin/HIF1α complexes promote transcription of EMT genes as well as other hypoxia responsive genes. Although not shown, Src is also in complexes of pY654-β-catenin/HIF1α. TGFβ1 signaling is not enhanced by hypoxia but remains active within the tumor microenvironment and further promotes hypoxia-induced EMT.

Text mining of the figure suggests these Homo sapiens genes: EGFR, CDH1, TGFB1, CTNNB1, SRC, HIF1A
